MNXR171559: reaction in the MetaNetX namespace

Reaction: CoA (MNXM727276) + jasmolin II (MNXM738473) = (Z,S)-jasmololone (MNXM747401) + (1R,3R)-pyrethroyl-CoA (MNXM747403)
Mass and charge balanced.

The same reaction in each source database:
- Rhea 60760: (Z,S)-jasmololone + (1R,3R)-pyrethroyl-CoA = jasmolin II + CoA
